MNXR205039: reaction in the MetaNetX namespace

Reaction: cholesterol ester [side 1] = cholesterol ester [side 2]
Mass and charge balanced. Transport between compartments.

The same reaction in each source database:
- VMH HMR_0019: cholesterol ester [extracellular] => cholesterol ester [lysosome]
- VMH HMR_0020: cholesterol ester [cytosol] => cholesterol ester [endoplasmic reticulum]
- VMH HMR_3597: cholesterol ester [lysosome] => cholesterol ester [endoplasmic reticulum]
- VMH XOLEST2HSTDle: cholesterol ester [cytosol] => cholesterol ester [extracellular]
- VMH XOLEST2te: cholesterol ester [extracellular] => cholesterol ester [cytosol]
